Ortholog: visual pigment-like receptor peropsin
KEGG ortholog K04253
Symbol: RRH

[Functional classification]
- KEGG Orthology (KO) > Brite Hierarchies > Protein families: signaling and cellular processes > G protein-coupled receptors
- G protein-coupled receptors > Rhodopsin family > Vision > Opsin

[Genes in model organisms]
- Homo sapiens (human): RRH
- Mus musculus (house mouse): Rrh
- Rattus norvegicus (rat): Rrh
- Danio rerio (zebrafish): rrh

[Cross-references]
- GO: 0008020

[References]
- Sun H et al. Peropsin, a novel visual pigment-like protein located in the apical microvilli of the retinal pigment epithelium. Proc Natl Acad Sci U S A 94:9893-8 (1997) PMID:9275222
